UMP biosynthesis via de novo pathway in Burkholderia thailandensis (strain ATCC 700388 / DSM 13276 / CCUG 48851 / CIP 106301 / E264)

Class: Pyrimidine metabolism

Sub-pathway: (S)-dihydroorotate from bicarbonate
Step 2 of 3: Aspartate carbamoyltransferase catalytic subunit, gene pyrB (BTH_I1465), UniProt Q2SYI8, EC 2.1.3.2
  carbamoyl phosphate + L-aspartate = N-carbamoyl-L-aspartate + phosphate + H(+) [RHEA:20013]
  Function: Catalyzes the condensation of carbamoyl phosphate and aspartate to form carbamoyl aspartate and inorganic phosphate, the committed step in the de novo pyrimidine nucleotide biosynthesis pathway.
  Evidence for the pathway: by sequence model

Sub-pathway: orotate from (S)-dihydroorotate (quinone route)
Step 1 of 1: Dihydroorotate dehydrogenase (quinone), gene pyrD (BTH_I2511), UniProt Q2SVL9, EC 1.3.5.2
  (S)-dihydroorotate + a quinone = orotate + a quinol [RHEA:30187]
  Cofactors: FMN
  Location: Cell membrane; Peripheral membrane protein
  Function: Catalyzes the conversion of dihydroorotate to orotate with quinone as electron acceptor.
  Evidence for the pathway: by sequence model
